(-)-thujaplicatin (cpd31777) in ModelSEED biochemistry

formula C20H22O7, charge 0, mass 374.39; SMILES COc1cc(C[C@H]2COC(=O)[C@@H]2Cc2cc(O)c(O)c(OC)c2)ccc1O; InChIKey FMVYKFXTOXIOFV-UONOGXRCSA-N

MetaCyc CPD-17592

Formed in:
- NADPH + O2 + H+ + Matairesinol => H2O + NADP + (-)-thujaplicatin (rxn45687)
Consumed in:
- S-Adenosyl-L-methionine + (-)-thujaplicatin <=> S-Adenosyl-homocysteine + H+ + 5-O-methylthujaplicatin (rxn47161, EC 2.1.1.M19)